Pathway figure: The circadian clock signaling pathway
Paper: Time Is of the Essence. R. Daniel Rudic. Circulation. ;120(17):1714-1721. PMC2834195, F1
Automatic matches of the figure's words to Homo sapiens gene names (unchecked): BMAL1, CLOCK, NPAS2

Caption: The circadian clock signaling pathway. Bmal1-Clock or Bmal1-Npas2 protein heterodimers transactivate the Cry and Per genes to induce transcription. Translated Per and Cry proteins form heterodimers and translocate into the nucleus to repress Bmal1. Timing is tuned to approximate 24 hours through posttranslational modifications, including CKI-dependent phosphorylation and FbxL3-dependent ubiquitination, which lead to proteosomal degradation of the Per and Cry proteins, respectively.
